An enzyme

Reaction
  desacetylmycothiol + acetyl-CoA = CoA + mycothiol

Reactions in KEGG
  1-O-[2-(L-Cysteinamido)-2-deoxy-alpha-D-glucopyranosyl]-1D-myo-inositol + Acetyl-CoA <=> Mycothiol + CoA (R09622)

Substrates
  desacetylmycothiol; acetyl-CoA

Products
  CoA; mycothiol

This enzyme is mycothiol synthase.
EC 2.3.1.189
Class: Transferases > Acyltransferases > Transferring groups other than aminoacyl groups
Systematic name: acetyl-CoA:desacetylmycothiol O-acetyltransferase
Also called: MshD

Comment
  This enzyme catalyses the last step in the biosynthesis of mycothiol, the major thiol in most actinomycetes, including Mycobacterium [1]. The enzyme is a member of a large family of GCN5-related N-acetyltransferases (GNATs) [2]. The enzyme has been purified from Mycobacterium tuberculosis H37Rv. Acetyl-CoA is the preferred CoA thioester but propionyl-CoA is also a substrate [3].

Orthologs
  mycothiol synthase (mshD, K15520)

History
  EC 2.3.1.189 created 2010

References
  Spies HS and Steenkamp DJ. Thiols of intracellular pathogens. Identification of ovothiol A in Leishmania donovani and structural analysis of a novel thiol from Mycobacterium bovis. Eur J Biochem 224:203-13 (1994) PMID:8076641
  Koledin T et al. Identification of the mycothiol synthase gene (mshD) encoding the acetyltransferase producing mycothiol in actinomycetes. Arch Microbiol 178:331-7 (2002) PMID:12375100
  Vetting MW et al. Crystal structure of mycothiol synthase (Rv0819) from Mycobacterium tuberculosis  shows structural homology to the GNAT family of N-acetyltransferases. Protein Sci 12:1954-9 (2003) PMID:12930994
